2,5-dihydroxybenzoate 5-O-beta-D-glucoside (cpd23519) in ModelSEED biochemistry

formula C13H15O9, charge -1, mass 316.0; SMILES O=C([O-])c1cc(O[C@@H]2O[C@H](CO)[C@@H](O)[C@H](O)[C@H]2O)ccc1O; InChIKey CBTFERBMQQAROP-BZNQNGANSA-M

Synonyms: 2,5-dihydroxybenzoic acid 5-O-beta-D-glucoside; DHB5G

MetaCyc CPD-12665

Formed in:
- Gentisate + UDP-GLUCOSE => UDP + H+ + 2,5-dihydroxybenzoate 5-O-beta-D-glucoside (rxn22062, EC 2.4.1.-)
- UDP-glucose + Gentisate => UDP + H+ + 2,5-dihydroxybenzoate 5-O-beta-D-glucoside (rxn37091, EC 2.4.1.-)